Phosphatidylinositol 3-kinase complex class IA, p110delta/p55gamma
Organism: Homo sapiens
Complex Portal accession: CPX-5978
Assembly: Heterodimer

Uses 1-phosphatidyl-1D-myo-inositol 4,5-bisphosphate/PI(4,5)P2 (CHEBI:18348) as a substrate to generate the product 1-phosphatidyl-1D-myo-inositol 3,4,5-trisphosphate/PI(3,4,5)P3 (CHEBI:16618) which initiates major signaling pathways downstream. Performs a central role in cellular signaling, mediating responses to growth factors and extracellular stimuli. Expressed predominantly in leukocytes, where it mediates immune responses. Gain-of-function mutations in the phosphoinositide 3-kinase (PI3K) genes PIK3CD and PIK3R1 can cause a combined immunodeficiency syndrome, referred to as activated PI3Kdelta syndrome (APDS).

Properties: PI3Ks are divided into 3 classes based on sequence homology between catalytic subunits and substrate specificity. The class I PI3Ks are further subdivided into two subclasses based on their regulatory subunits, with class IA consisting of three catalytic subunits (p110alpha (PIK3CA), beta(PIK3CB), and delta(PIK3CD)) which associate as obligate heterodimers with one of five different regulatory subunits (p85alpha (PIK3R1), p55alpha(PIK3R1), p50alpha(PIK3R1), p85beta(PIK3R2), and p55gamma(PIK3R3)) collectively referred to as p85, while the class IB consists of a single catalytic subunit, p110gamma (PIK3CG), that can associate with either of two regulatory subunits, p87 (PIK3R6) and p101(PIK3R5). The regulatory subunit maintains the catalytic subunit in an inactive state. Once RTKs are activated, the regulatory subunit binds phosphorylated sites on these receptors via its SH2 domain, leading to activation of the catalytic subunit.

Gene Ontology: B cell differentiation (GO:0030183); immune response (GO:0006955); T cell differentiation (GO:0030217); phosphatidylinositol 3-kinase complex, class IA (GO:0005943); 1-phosphatidylinositol-4-phosphate 3-kinase activity (GO:0035005)

Components:
- PIK3CD (Phosphatidylinositol 4,5-bisphosphate 3-kinase catalytic subunit delta isoform, UniProt O00329), 1 copy
- PIK3R3 (Phosphatidylinositol 3-kinase regulatory subunit gamma, UniProt Q92569), 1 copy

Disease: Activated PIK3-delta syndrome [MONDO:0018338]: Activated PI3Kdelta syndrome (APDS; also called PASLI disease) is a primary immunodeficiency caused by hyperactive PI3Kdelta signalling and resultant T cell senescence and/or death and impaired antibody responses. APDS is generally characterized by recurrent sinopulmonary infections with structural lung damage, viraemia with herpes family viruses, lymphoproliferative disease and increased risk of B cell malignancies.
EC: 2.7.1.153
Rhea reactions: RHEA:21292
hu.MAP: huMAP3_05061.1
Evidence: biological system reconstruction evidence based on inference from background scientific knowledge used in manual assertion (ECO:0005547)
References: PMID 20379207, PMID 24587488